asoxime chloride
Mus musculus, Comparative Toxicogenomics Database, MeSH C022870

Interactions in context:
- asoxime chloride binds to and results in decreased activity of ACHE protein (PMID 16598855)
- [asoxime chloride co-treated with 1-(4-carbamoylpyridinium)-4-(4-hydroxyiminomethylpyridinium)but-2-ene] inhibits the reaction [VX-agent results in decreased activity of ACHE protein] (PMID 22013137)
- [asoxime chloride co-treated with Trimedoxime] inhibits the reaction [VX-agent results in decreased activity of ACHE protein] (PMID 22013137)
- asoxime chloride inhibits the reaction [Sarin results in decreased activity of ACHE protein] (PMID 33517499)
- asoxime chloride inhibits the reaction [VX-agent results in decreased activity of ACHE protein] (PMID 22013137)
- asoxime chloride binds to and results in decreased activity of BCHE protein (PMID 16598855)
